Data on one enzyme class from the literature (BRENDA)
Natural substrates and products in Aspergillus nidulans: 3'-phosphoadenylylsulfate + choline => adenosine 3',5'-bisphosphate + choline sulfate [Orsi 1964]
Substrates and products in Aspergillus nidulans: 3'-phosphoadenylylsulfate + choline => adenosine 3',5'-bisphosphate + choline sulfate (sulfate transfer appears to be irreversible in vitro) [Orsi 1964]; 3'-phosphoadenylylsulfate + N,N-dimethylaminoethanol -> adenosine 3',5'-bisphosphate + N,N-dimethylaminoethanol O-sulfate [Orsi 1964]; 3'-phosphoadenylylsulfate + N,N-dimethylethylaminoethanol -> adenosine 3',5'-bisphosphate + N,N-dimethylethylaminoethanol O-sulfate [Orsi 1964]
Metals and ions in Aspergillus nidulans: not even a partial requirement for Mg2+ [Orsi 1964]
Activators (+) in Aspergillus nidulans: ethanol [Orsi 1964]; glycol [Orsi 1964]; n-Propanol (maximal activation, at 2.5 mM, inhibition above 25 mM) [Orsi 1964]
Inhibitors (-) in Aspergillus nidulans: 1-Naphthylamine [Orsi 1964]; 2,4-dinitrophenol [Orsi 1964]; 3-Aminophenol [Orsi 1964]; 4-Dimethylaminophenol [Orsi 1964]; 4-nitrophenol (competitive inhibition) [Orsi 1964]; Acetylcholine [Orsi 1964]; beta-homocholine [Orsi 1964]; carnitine (competitive inhibition) [Orsi 1964]; Co2+ (sensitive to metal ions, almost complete inhibition at 6.0 mM) [Orsi 1964]; cyanide [Orsi 1964]; diethanolamine [Orsi 1964]; Dimethylaminoethanethiol [Orsi 1964]; dimethylaminoethanol (substrate inhibition) [Orsi 1964]; Dimethylaminopropan-1-ol (competitive inhibition) [Orsi 1964]; Dimethylaminopropen-1-ol [Orsi 1964]; dimethylethylaminoethanol (substrate inhibition) [Orsi 1964]; ethyltrimethylammonium bromide [Orsi 1964]; Fe3+ (sensitive to metal ions, almost complete inhibition at 6.0 mM) [Orsi 1964]; gamma-homocholine [Orsi 1964]; hexadecyltrimethylammonium bromide [Orsi 1964]; Mn2+ (sensitive to metal ions, almost complete inhibition at 6.0 mM) [Orsi 1964]; iodoacetate is less effective as inhibitor, di-isopropylfluorophosphate is without action [Orsi 1964]; N-ethylmaleimide [Orsi 1964]; n-Propanol (concentrations above 0.025 M) [Orsi 1964]; Ni2+ (sensitive to metal ions, almost complete inhibition at 6.0 mM) [Orsi 1964]; p-chloromercuribenzoate [Orsi 1964]; phenol (strong inhibitor) [Orsi 1964]; Prostigmine [Orsi 1964]; sulfate [Orsi 1964]; thiocholine [Orsi 1964]; triethanolamine [Orsi 1964]
KM in Aspergillus nidulans: 0.0222 mM for 3'-phosphoadenylylsulfate (pH 7.3, 37°C) [Orsi 1964]; 12 mM for choline (pH 7.3, 37°C) [Orsi 1964]; 20 mM for N,N-dimethylethylaminoethanol (pH 7.3, 37°C) [Orsi 1964]; 25 mM for dimethylaminoethanol (pH 7.3, 37°C) [Orsi 1964]
pH optimum in Aspergillus nidulans: 7.8 [Orsi 1964]
pH range in Aspergillus nidulans: 5-10 (about 50% of activity maximum at pH 5.8 and 10.1) [Orsi 1964]
Temperature optimum in Aspergillus nidulans: 20-30 °C [Orsi 1964]
pH stability in Aspergillus nidulans: 4.5-12 (stable at room temperature in the pH range 8.0-11.0, above pH 11.0 enzyme is rapidly inactivated, 80% inactivation at pH 12.0, below pH 8.0 stablity declines slowly with decreasing pH, maximum stability at pH 8,5-10.5) [Orsi 1964]
Thermal stability in Aspergillus nidulans: 46 °C (no loss of activity during 10 min at pH 9.2, 30% loss at pH 7.3, 34% loss at pH 5.0) [Orsi 1964]; 55 °C (almost completely inactivated) [Orsi 1964]; 58.5 °C (complete loss of activity at pH 5.0, 85% activity retained at pH 9.2) [Orsi 1964]
Storage in Aspergillus nidulans: -20°C, freezing and storing for 3 days results in complete loss of activity [Orsi 1964]; 2°C, more stable after (NH4)2SO4 or acetone fractionation, activity is reduced by 85% during 4 weeks [Orsi 1964]; 2°C, very unstable, loses 95% of its activity after 5 days [Orsi 1964]
Purification in Aspergillus nidulans: partial [Orsi 1964]
Natural substrates and products in Penicillium chrysogenum: 3'-phosphoadenylylsulfate + choline => adenosine 3',5'-bisphosphate + choline sulfate [Renosto 1977]
Substrates and products in Penicillium chrysogenum: 3'-phosphoadenylylsulfate + choline => adenosine 3',5'-bisphosphate + choline sulfate (equilibrium of the choline sulfokinase reaction lies far toward the direction of choline-O-sulfate formation, only 0.1% conversion of choline-O-sulfate to 3'-phosphoadenylylsulfate can be detected) [Renosto 1977]; 3'-phosphoadenylylsulfate + N,N,N-triethylaminoethanol -> adenosine 3',5'-bisphosphate + N,N,N-triethylaminoethanol O-sulfate (2% of the activity with choline) [Renosto 1977]; 3'-phosphoadenylylsulfate + N,N-dimethylaminoethanol -> adenosine 3',5'-bisphosphate + N,N-dimethylaminoethanol O-sulfate (35% of the activity with choline) [Renosto 1977]
Inhibitors (-) in Penicillium chrysogenum: 2'-AMP (weak inhibitor) [Renosto 1977]; 3',5'-ADP [Renosto 1977]; 3'-AMP [Renosto 1977]; 5'-ADP [Renosto 1977]; 5'-AMP [Renosto 1977]; Chlorocholine (competitive dead-end inhibitor with respect to choline, uncompetitive with respect to PAPS) [Renosto 1977]; choline (substrate inhibitor) [Renosto 1977]; choline-O-phosphate (dead-end inhibitor, competitive inhibition with choline, linear mixed type inhibitor with respect to PAPS) [Renosto 1977]; 3,3-dimethylbutanol does not inhibit, enzyme is not significantly inhibited by methyl, butyl, pentyl or hexyl sulfates nor by p-nitrophenol or carnitine, EDTA is not inhibitory, sodium chloride, bromide and iodide have no effect [Renosto 1977]; N,N-diethylethanolamine [Renosto 1977]; p-chloromercuribenzoate [Renosto 1977]; Tetramethylammonium (competitive dead-end inhibitor with respect to choline, uncompetitive with respect to PAPS) [Renosto 1977]; thiocholine (linear mixed type inhibitor with respect to PAPS) [Renosto 1977]; Trimethylammonium (competitive dead-end inhibitor with respect to choline, uncompetitive with respect to PAPS) [Renosto 1977]; vinyl trimethylammonium (neurine, competitive dead-end inhibitor with respect to choline, uncompetitive with respect to PAPS) [Renosto 1977]; vinyl trimethylammonium bromide [Renosto 1977]
Ki in Penicillium chrysogenum: 0.42 mM for choline-O-phosphate (pH 7.8, 37°C) [Renosto 1977]; 2.5-14 mM for 3',5'-ADP (pH 7.8, 37°C depending on the choline concentration) [Renosto 1977]; 4.1 mM for 3'-AMP (pH 7.8, 37°C) [Renosto 1977]; 5.8 mM for thiocholine (pH 7.8, 37°C) [Renosto 1977]; 9.4 mM for choline-O-phosphate (pH 7.8, 37°C) [Renosto 1977]
KM in Penicillium chrysogenum: 0.012 mM for 3'-phosphoadenylylsulfate (pH 7.8, 37°C) [Renosto 1977]; 0.013 mM for 3'-phosphoadenylylsulfate (pH 7.8, 37°C, N,N-dimethylaminoethanol as substrate) [Renosto 1977]; 0.017 mM for choline (pH 7.8, 37°C) [Renosto 1977]; 0.8 mM for N,N-Dimethylaminoethanol (pH 7.8, 37°C) [Renosto 1977]; 2.8 mM for N,N,N-triethylaminoethanol (pH 7.8, 37°C) [Renosto 1977]
Specific activity in Penicillium chrysogenum: 0.000825 µmol/min/mg [Renosto 1977]
Source tissue in Penicillium chrysogenum: mycelium [Renosto 1977]
Molecular weight in Penicillium chrysogenum: 90000 Da (gel filtration) [Renosto 1977]
pH optimum in Penicillium chrysogenum: 7.1-7.2 [Renosto 1977]
pH range in Penicillium chrysogenum: 6-9.5 [Renosto 1977]
pH stability in Penicillium chrysogenum: 7-8.8 (stable for at least 15 min) [Renosto 1977]
Stability in Penicillium chrysogenum: age-inactivated enzyme can be restored to full activity by 10 min preincubation with 50 mM mercaptoethanol, prolonged incubation for 24 h results in irreversible denaturation [Renosto 1977]
Storage in Penicillium chrysogenum: -20°C, 25% sucrose, loses only about 20% of its activity after 1 month [Renosto 1977]; 0°C, purified enzyme relatively stable when stored in presence of 25% sucrose [Renosto 1977]
Purification in Penicillium chrysogenum: partial [Renosto 1977]
Natural substrates and products in Limonium perezii: 3'-phosphoadenylylsulfate + choline => adenosine 3',5'-bisphosphate + choline sulfate (choline-O-sulfate-biosynthesis, plants accumulate nontoxic compatible osmolytes as osmoprotectants in response to salinity or drought stress) [Rivoal 1994]
Substrates and products in Limonium perezii: 3'-phosphoadenylylsulfate + choline => adenosine 3',5'-bisphosphate + choline sulfate [Rivoal 1994]
Metals and ions in Limonium perezii: Mg2+ (activation) [Rivoal 1994]
Activators (+) in Limonium perezii: NaCl (activity is increased at least 4fold by salinization with 40% v/v artificial sea water) [Rivoal 1994]
Inhibitors (-) in Limonium perezii: Ca2+ [Rivoal 1994]; Fe3+ [Rivoal 1994]; Mn2+ [Rivoal 1994]; no high-substrate inhibition can be detected [Rivoal 1994]; Zn2+ [Rivoal 1994]
KM in Limonium perezii: 0.0055 mM for 3'-phosphoadenylylsulfate (pH 9.0, 22°C) [Rivoal 1994]; 0.025 mM for choline (pH 9.0, 22°C) [Rivoal 1994]
Source tissue in Limonium perezii: leaf [Rivoal 1994]; root [Rivoal 1994]; seed [Rivoal 1994]
pH optimum in Limonium perezii: 9 [Rivoal 1994]
pH range in Limonium perezii: 7.6-9.9 (about 50% of activity maximum at pH 7.6, about 70% of activity maximum at pH 9.9) [Rivoal 1994]
pH stability in Limonium perezii: 7.6 (retains 50% of its activity) [Rivoal 1994]
Natural substrates and products in Pseudomonas sp.: 3'-phosphoadenylylsulfate + choline => adenosine 3',5'-bisphosphate + choline sulfate [Fitzgerald 1977]
Substrates and products in Pseudomonas sp.: 3'-phosphoadenylylsulfate + choline => adenosine 3',5'-bisphosphate + choline sulfate (in presence of ATP and MgCl2) [Fitzgerald 1977]
Metals and ions in Pseudomonas sp.: Mg2+ [Fitzgerald 1977]
Activators (+) in Pseudomonas sp.: 3'-phosphoadenosine 5'-phosphosulfate (choline sulfate formation is increased 5fold by 1.0 mM) [Fitzgerald 1977]; adenosine 5'-phosphosulfate (choline sulfate formation is increased 2.8fold by 10 mM) [Fitzgerald 1977]
Inhibitors (-) in Pseudomonas sp.: choline chloride [Fitzgerald 1977]; L-cysteine [Fitzgerald 1977]; Na2SO4 [Fitzgerald 1977]; SO42- [Fitzgerald 1977]
Localisation in Pseudomonas sp.: cell wall (activity in cell wall-associated) [Fitzgerald 1977]
pH optimum in Pseudomonas sp.: 8.5 [Fitzgerald 1977]
Stability in Pseudomonas sp.: unstable [Fitzgerald 1977]
Storage in Pseudomonas sp.: -20°C, rapidly loses activity [Fitzgerald 1977]; 4°C, rapidly loses activity [Fitzgerald 1977]
Source tissue in Limonium latifolium: leaf [Rivoal 1994]; root [Rivoal 1994]; seed [Rivoal 1994]
Source tissue in Limonium nashii: leaf [Rivoal 1994]; root [Rivoal 1994]; seed [Rivoal 1994]
Source tissue in Limonium ramosissimum: leaf [Rivoal 1994]; root [Rivoal 1994]; seed [Rivoal 1994]
Source tissue in Limonium sinuatum: leaf [Rivoal 1994]; root [Rivoal 1994]; seed [Rivoal 1994]
Natural substrates and products in Pseudomonas sp. C12B: 3'-phosphoadenylylsulfate + choline => adenosine 3',5'-bisphosphate + choline sulfate [Fitzgerald 1977]
Substrates and products in Pseudomonas sp. C12B: 3'-phosphoadenylylsulfate + choline => adenosine 3',5'-bisphosphate + choline sulfate (in presence of ATP and MgCl2) [Fitzgerald 1977]

Enzyme: EC 2.8.2.6: choline sulfotransferase.
Protein in Aspergillus nidulans: CMI 38,595 S eta, sulfateless mutant [Orsi 1964]
Protein in Penicillium chrysogenum: studied in [Renosto 1977]
Names used in Penicillium chrysogenum: PAPS:choline sulfotransferase [Renosto 1977]
Protein in Limonium perezii: studied in [Rivoal 1994]
Protein in Pseudomonas sp.: C12B [Fitzgerald 1977]
Protein in Limonium latifolium: (Sm.)O.Kuntze [Rivoal 1994]
Protein in Limonium nashii: Small [Rivoal 1994]
Protein in Limonium ramosissimum: G.Donelly [Rivoal 1994]
Protein in Limonium sinuatum: Mill [Rivoal 1994]
Protein in Pseudomonas sp. C12B: C12B [Fitzgerald 1977]
Protein in no activity in Brassica napus: L.cv. Westar [Rivoal 1994]
Protein in no activity in Brassica oleracea: L.cv April Red [Rivoal 1994]
Protein in no activity in Helianthus annuus: sunflower, L. cv Sundak [Rivoal 1994]
Protein in no activity in Hordeum vulgare: barley, L. cv Proctor [Rivoal 1994]
Protein in no activity in Zea mays: maize, L. cv COOP 6309 [Rivoal 1994]

References:
[Orsi 1964] Orsi, B.A.; Spencer, B. Choline sulphokinase (sulfotransferase) (1964), J. Biochem., 56, 81-91.
[Fitzgerald 1977] Fitzgerald, J.W.; Luschinski, P.C. Further studies on the formation of choline sulfate by bacteria (1977), Can. J. Microbiol., 23, 483-490.
[Renosto 1977] Renosto, F.; Segel, I.H. Choline sulfokinase of Penicillium chrysogenum: partial purification and kinetic mechanism (1977), Arch. Biochem. Biophys., 180, 416-428.
[Rivoal 1994] Rivoal, J.; Hanson, A.D. Choline-O-sulfate biosynthesis in plants (1994), Plant Physiol., 106, 1187-1193.